EC 4.2.3.200: beta-pinacene synthase

Reaction catalysed:
- (2E,6E,10E)-geranylgeranyl diphosphate = beta-pinacene + diphosphate
Comments:
- Isolated from the slime mold Dictyostelium discoideum.
- The 1-proR hydrogen atom of geranylgeranyl diphosphate is lost in the reaction.
Class: Lyases (EC 4.-.-.-) > Carbon-oxygen lyases (EC 4.2.-.-) > Acting on phosphates (EC 4.2.3.-)
Rhea reactions: (2E,6E,10E)-geranylgeranyl diphosphate = beta-pinacene + diphosphate (RHEA:58172)

Swiss-Prot proteins (1 in 1 organisms):
- Dictyostelium discoideum (Social amoeba): TPS5 (Q54TW4)
